STAC: innate immunity interactions
Curated in InnateDB. Organism: Homo sapiens.

- APP interacts with STAC (physical association). protein array, PMID 21832049